Target: TKTL2
Organism: Homo sapiens
Identifier: Q9H0I9
Protein name: Transketolase-like protein 2

Regulation collected from pathway and interaction resources:
1. E2F4 (Transcription factor E2F4) regulates transcription of TKTL2 [HTRIdb; PMID 17531812]
2. Binding partners, no direction known: NFIC [HPRD, SPIKE; PMID 16189514, 17145710]

Intercellular roles and location: intracellular